Organism: Syntrophomonas wolfei subsp. wolfei (strain DSM 2245B / Goettingen)

Sub-pathway: isopentenyl diphosphate from 1-deoxy-D-xylulose 5-phosphate
Step 3 of 6: 4-diphosphocytidyl-2-C-methyl-D-erythritol kinase, gene ispE (Swol_0064), UniProt Q0B0T2, EC 2.7.1.148
  4-CDP-2-C-methyl-D-erythritol + ATP = 4-CDP-2-C-methyl-D-erythritol 2-phosphate + ADP + H(+) [RHEA:18437]
  Function: Catalyzes the phosphorylation of the position 2 hydroxy group of 4-diphosphocytidyl-2C-methyl-D-erythritol.
  Evidence for the pathway: by sequence model
Step 4 of 6: 2-C-methyl-D-erythritol 2,4-cyclodiphosphate synthase, gene ispF (Swol_2360), UniProt Q0AUF5, EC 4.6.1.12
  4-CDP-2-C-methyl-D-erythritol 2-phosphate = 2-C-methyl-D-erythritol 2,4-cyclic diphosphate + CMP [RHEA:23864]
  Cofactors: a divalent metal cation
  Function: Involved in the biosynthesis of isopentenyl diphosphate (IPP) and dimethylallyl diphosphate (DMAPP), two major building blocks of isoprenoid compounds. Catalyzes the conversion of 4-diphosphocytidyl-2-C-methyl-D-erythritol 2-phosphate (CDP-ME2P) to 2-C-methyl-D-erythritol 2,4-cyclodiphosphate (ME-CPP) with a corresponding release of cytidine 5-monophosphate (CMP).
  Evidence for the pathway: by sequence model

Pathway: isopentenyl diphosphate biosynthesis via DXP pathway (isoprenoid biosynthesis) in Syntrophomonas wolfei subsp. wolfei (strain DSM 2245B / Goettingen).
